Reaction: 1,2-Diacyl-sn-glycerol(14:0/18:1(9Z)) + CDP-choline = Phosphatidylcholine(14:0/18:1(9Z)) + CMP
Not balanced or not checked.

The same reaction in each source database:
- BiGG: CMP C9H12N3O8P + H+ + Phosphatidylcholine(14:0/18:1(9Z)) = CDPcholine C14H25N4O11P2 + 1,2-Diacyl-sn-glycerol(14:0/18:1(9Z))

Names: CDP-choline: diacylglycerol choline phosphotransferase (14:0/18:1(9Z))

Source identifiers: BiGG CHOPT_MYRS_OLE_c
MetaNetX MNXR155263
